Organism: Homo sapiens
Source: DisGeNet, disease

Members (4):
1. EED, EZH2, NSD1, SUZ12

Category: Weaver syndrome